pppGp(2'-5')A (cpd33292) in ModelSEED biochemistry

formula C20H24N10O20P4, charge -4, mass 847.352; SMILES Nc1nc2c(ncn2[C@@H]2O[C@H](COP(=O)([O-])OP(=O)([O-])OP(=O)([O-])O)[C@@H](OP(=O)([O-])OC[C@H]3O[C@@H](n4cnc5c(N)ncnc54)[C@H](O)[C@@H]3O)[C@H]2O)c(=O)[nH]1; InChIKey WZKCGSOAUKRPOC-INFSMZHSSA-J

MetaCyc CPD-16785

Formed in:
- ATP + GTP => PPi + pppGp(2'-5')A (rxn41069)
Consumed in:
- pppGp(2'-5')A <=> PPi + Cyclic GMP-AMP (rxn45277)